Ligand: ANGPTL3
Organism: Homo sapiens
Protein name: Angiopoietin-related protein 3

Receptors in cell-cell communication lists:
1. ITGA5 (Integrin alpha-5): listed by CellTalkDB, Cellinker (via LIANA), EMBRACE (via LIANA), LIANA consensus, LRdb, NicheNet v2, OmniPath ligrecextra, Qiao 2014, Ramilowski 2015, connectomeDB2020, iTALK; secreted ligand; literature supported; PMID 11877390
2. ITGAV (Integrin alpha-V): listed by CellTalkDB, ConnectomeDB2025, EMBRACE (via LIANA), LRdb, NicheNet v1, NicheNet v2, OmniPath ligrecextra, Qiao 2014, Ramilowski 2015, connectomeDB2020, iTALK; secreted ligand; literature supported; predicted; PMID 11877390, 17145710
3. ITGB3 (Integrin beta-3): listed by CellTalkDB, ConnectomeDB2025, EMBRACE (via LIANA), LRdb, NicheNet v1, NicheNet v2, OmniPath ligrecextra, Qiao 2014, Ramilowski 2015, connectomeDB2020, iTALK; secreted ligand; literature supported; predicted; PMID 11877390
4. ITGAV+ITGB3: listed by CellChatDB (via LIANA), CellChatDB v2, Cellinker (via LIANA), ICELLNET v2, LIANA consensus; ANGPTL signalling; secreted signaling; Cell adhesion; PMID 11877390
5. TEK (Angiopoietin-1 receptor): listed by Kirouac 2010 (via LIANA), OmniPath ligrecextra
6. H3BM21: listed by OmniPath ligrecextra
7. LPL (Lipoprotein lipase): listed by NicheNet v2